zwittermicin A biosynthesis (MetaCyc pathway; reactions matched in BKMS-react)

1. O-phospho-L-serine + L-glutamate = N-[(2S)-2-amino-2-carboxyethyl]-L-glutamate + phosphate
   enzyme: N-(2-amino-2-carboxyethyl)-L-glutamate synthase (EC 2.5.1.140)
   note: natural substrates
   ids: MetaCyc RXN-18395; BRENDA BR52061
2. ATP + L-serine = ADP + O-phospho-L-serine
   enzyme: L-serine kinase (ATP) (EC 2.7.1.225)
   note: natural substrates
   ids: MetaCyc RXN-19819; SABIO-RK 16166; BRENDA BR52693
3. ATP + L-serine + holo-[L-seryl-carrier protein] = AMP + diphosphate + L-seryl-[L-seryl-carrier protein]
   enzyme: L-serine-[L-seryl-carrier protein] ligase (EC 6.2.1.72) [Escherichia coli K-12 entF]
   note: natural substrates, protein
   ids: MetaCyc RXN-16906; BRENDA BR53317
4. fatty acid + L-asparagine + L-serine + malonyl-CoA + aminomalonyl-[L-seryl-carrier protein] + (2R)-2-hydroxymalonyl-[acp] + beta-ureidoalanine + L-alanine + dioxygen + NADPH + H+ + holo acp domain within a [polyketide synthase] = proto-zwittermicin A-L-alanyl-[PKS] + CO2 + NADP+ + H2O + holo-[L-seryl-carrier protein] + soluble [acyl-carrier protein] + coenzyme A
   enzyme:  (EC 2.3.1)
   note: natural substrates, generic, polymer, protein
   ids: MetaCyc RXN-16919
5. soluble [acyl-carrier protein] + 3-phospho-D-glyceroyl phosphate + H2O = D-glyceryl-[acp] + phosphate
   enzyme:  (EC 2.3.1)
   note: natural substrates, generic, protein
   ids: MetaCyc RXN-16914
6. L-2,3-diaminopropanoate + carbamoyl phosphate = beta-ureidoalanine + phosphate + H+
   enzyme:  (EC 2.1.3)
   note: natural substrates
   ids: MetaCyc RXN-16917
7. proto-zwittermicin A-L-alanyl-[PKS] + L-leucine + L-methionine + dioxygen + NADPH = proto-zwittermicin A + pyruvoyl-L-leucyl-L-methionine + NADP+ + H2O + holo acp domain within a [polyketide synthase]
   enzyme:  (EC 2.3.1)
   note: natural substrates, generic, polymer, protein
   ids: MetaCyc RXN-16941
8. N-[(2S)-2-amino-2-carboxyethyl]-L-glutamate + NAD+ + H2O = 2-oxoglutarate + L-2,3-diaminopropanoate + NADH + H+
   enzyme: N-[(2S)-2-amino-2-carboxyethyl]-L-glutamate dehydrogenase (EC 1.5.1.51)
   note: natural substrates
   ids: MetaCyc RXN-18393; BRENDA BR51928
9. L-seryl-[L-seryl-carrier protein] + NAD+ = 2-aminomalonyl semialdehyde-[L-seryl-carrier protein] + NADH + H+
   enzyme:  (EC 1.1.1)
   note: natural substrates, protein
   ids: MetaCyc RXN-16907
10. D-glyceryl-[acp] + NAD+ = (2R)-2-hydroxy-3-oxopropanoyl-[acp] + NADH + H+
   enzyme:  (EC 1.1.1)
   note: natural substrates
   ids: MetaCyc RXN-16915
11. proto-zwittermicin A + H2O = zwittermicin A + acyl-D-asparagine
   enzyme:  (EC 3.4.11)
   note: natural substrates, generic
   ids: MetaCyc RXN-16934
12. 2-aminomalonyl semialdehyde-[L-seryl-carrier protein] + H2O + FAD = aminomalonyl-[L-seryl-carrier protein] + FADH2
   enzyme:  (EC 1.2.98)
   note: natural substrates, protein
   ids: MetaCyc RXN-16908
13. (2R)-2-hydroxy-3-oxopropanoyl-[acp] + FAD + H2O = (2R)-2-hydroxymalonyl-[acp] + FADH2
   enzyme:  (EC 1.2.98)
   note: natural substrates
   ids: MetaCyc RXN-16916
Gene names in square brackets are Swiss-Prot proteins with that EC number.